Pathway figure: Integrated metabolome and transcriptome analysis unveils novel pathway involved in the fruit coloration of Nitraria tangutorum Bobr.
Paper: Integrated metabolome and transcriptome analysis unveils novel pathway involved in the fruit coloration of Nitraria tangutorum Bobr. Huilong Zhang, et al. BMC Plant Biol. 2023;23:65. PMC9890838, F5

Caption: Anthocyanin biosynthesis pathway in the yellow and red fruits of N. tangutorum. The heatmaps indicate the expression/content of respective structural genes/metabolites in two N. tangutorum phenotypes. The percentile value of FPKM/relative content values of structural genes/metabolites ranging from low to high is represented by blue to red. The key enzymes in the anthocyanin synthesis pathway [–] are shown below: PAL, phenylalanine ammonia lyase; C4H, cinnamate 4-hydroxylase; 4CL, 4-coumarate: CoA ligase; CHS, chalcone synthase; Ch2’GT, chalcononaringenin 2'-O-glucosyltransferase; CHI, chalcone isomerase; F3H, flavanone 3-hydroxylase; F3′H, flavonoid 3′-hydroxylase; DFR, dihydroflavonol 4-reductase; ANS, anthocyanidin synthase; and UFGT, flavonoid 3-O-glucosyltransferase
